# histone acetyltransferase MYST1
KEGG ortholog K11308
Symbol: MYST1, MOF, KAT8
EC: 2.3.1.48

## Diseases
- Li-Ghorbani-Weisz-Hubshman syndrome (H02515)

## Functional classification
- KEGG Orthology (KO) > Brite Hierarchies > Protein families: genetic information processing > Transcription factors
- KEGG Orthology (KO) > Brite Hierarchies > Protein families: genetic information processing > Chromosome and associated proteins
- Enzymes > 2. Transferases > 2.3  Acyltransferases > 2.3.1  Transferring groups other than aminoacyl groups > 2.3.1.48  histone acetyltransferase
- Transcription factors > Eukaryotic type > Zinc finger > Cys2HisCys zinc factors
- Chromosome and associated proteins > Eukaryotic type > Histone modification proteins > HATs (histone acetyltransferases)
- Chromosome and associated proteins > Eukaryotic type > Histone modification proteins > HAT complexes > NSL complex
- Chromosome and associated proteins > Eukaryotic type > Histone modification proteins > HAT complexes > MSL complex

## Genes in model organisms
- Homo sapiens (human): KAT8
- Mus musculus (house mouse): Kat8
- Drosophila melanogaster (fruit fly): CG1894, mof
- Caenorhabditis elegans (nematode): mys-2
- Arabidopsis thaliana (thale cress): HAM2, HAM1
- Rattus norvegicus (rat): Kat8
- Danio rerio (zebrafish): kat8
- Oryza sativa japonica (Japanese rice): 4343971

## Cross-references
- GO: 0004402

## References
- Gupta A et al. Involvement of human MOF in ATM function. Mol Cell Biol 25:5292-305 (2005) doi:10.1128/MCB.25.12.5292-5305.2005
